[(2->8)-N-acetyl-alpha-D-neuraminosyl](n) (cpd43423) in ModelSEED biochemistry

Consumed in:
- Acetyl-CoA + [(2->8)-N-acetyl-alpha-D-neuraminosyl](n) <=> CoA + [(2->8)-O(7),N-diacetyl-alpha-D-neuraminosyl](n) (rxn48693)
- Acetyl-CoA + [(2->8)-N-acetyl-alpha-D-neuraminosyl](n) <=> CoA + [(2->8)-N,O(9)-diacetyl-alpha-D-neuraminosyl](n) (rxn48694)